Angiotensin-converting enzyme 2 (gene ACE2, UniProt Q5EGZ1, HMDBP13364); also called ACE-related carboxypeptidase

Organism: Rattus norvegicus
EC: 3.4.17.23, 3.4.17.-
Specific function: Essential counter-regulatory carboxypeptidase of the renin-angiotensin hormone system that is a critical regulator of blood volume, systemic vascular resistance, and thus cardiovascular homeostasis. Converts angiotensin I to angiotensin 1-9, a nine-amino acid peptide with anti-hypertrophic effects in cardiomyocytes, and angiotensin II to angiotensin 1-7, which then acts as a beneficial vasodilator and anti-proliferation agent, counterbalancing the actions of the vasoconstrictor angiotensin II. Also removes the C-terminal residue from three other vasoactive peptides, neurotensin, kinetensin, and des-Arg bradykinin, but is not active on bradykinin. Also cleaves other biological peptides, such as apelins, casomorphins and dynorphin A. Plays an important role in amino acid transport by acting as binding partner of amino acid transporter SLC6A19 in intestine, regulating trafficking, expression on the cell surface, and its catalytic activity.
Domains: Peptidase_M2 (PF01401), Collectrin (PF16959)

Pathways
Coronavirus disease - COVID-19 (map05171); Protein digestion and absorption (map04974); Renin-angiotensin system (map04614)

Associated metabolites
Dynorphin; Neurotensin

Gene Ontology
Biological process: negative regulation of signaling receptor activity; negative regulation of smooth muscle cell proliferation; maternal process involved in female pregnancy; negative regulation of ERK1 and ERK2 cascade; positive regulation of amino acid transport; positive regulation of cardiac muscle contraction; positive regulation of gap junction assembly; positive regulation of L-proline import across plasma membrane; regulation of cardiac conduction; regulation of systemic arterial blood pressure by renin-angiotensin; regulation of transmembrane transporter activity; tryptophan transport; angiotensin-mediated drinking behavior; viral entry into host cell; virion attachment, binding of host cell surface receptor
Cellular component: cytoplasm; apical plasma membrane; plasma membrane; extracellular space; membrane; cell surface; cilium; extracellular region; brush border membrane; integral to membrane
Molecular function: peptidyl-dipeptidase activity; metallopeptidase activity; metal ion binding; carboxypeptidase activity; endopeptidase activity; metallocarboxypeptidase activity; viral receptor activity

References
PMID 15671045, PMID 15231706, PMID 15452268, PMID 12075344, PMID 15949646